A KEGG ortholog group

Diseases
Central precocious puberty (H02018)

Functional classification
KEGG Orthology (KO) > Brite Hierarchies > Protein families: genetic information processing > Ubiquitin system
Enzymes > 2. Transferases > 2.3  Acyltransferases > 2.3.2  Aminoacyltransferases > 2.3.2.27  RING-type E3 ubiquitin transferase
Ubiquitin system > Ubiquitin ligases (E3) > Single Ring-finger type E3 > Other single Ring-finger type E3

Name of this ortholog: E3 ubiquitin-protein ligase makorin
KEGG ortholog K15687
Symbol: MKRN
EC: 2.3.2.27

Genes in model organisms
Homo sapiens (human): MKRN1, MKRN2, MKRN3
Mus musculus (house mouse): Mkrn3, Mkrn1, Mkrn2
Drosophila melanogaster (fruit fly): CG12477, CG5334, CG5347, Mkrn1
Caenorhabditis elegans (nematode): lep-2
Arabidopsis thaliana (thale cress): AT3G08505
Rattus norvegicus (rat): Mkrn3, Mkrn1, Mkrn2
Danio rerio (zebrafish): mkrn1, mkrn2, mkrn4
Oryza sativa japonica (Japanese rice): MKRN

References
Bohne A et al. The vertebrate makorin ubiquitin ligase gene family has been shaped by large-scale duplication and retroposition from an ancestral gonad-specific, maternal-effect gene. BMC Genomics 11:721 (2010) doi:10.1186/1471-2164-11-721
Kim JH et al. Ubiquitin ligase MKRN1 modulates telomere length homeostasis through a proteolysis of hTERT. Genes Dev 19:776-81 (2005) doi:10.1101/gad.1289405
Yang PH et al. Makorin-2 is a neurogenesis inhibitor downstream of phosphatidylinositol 3-kinase/Akt (PI3K/Akt) signal. J Biol Chem 283:8486-95 (2008) doi:10.1074/jbc.M704768200
